Type: synthetic organic

Targets:
- αβ-Hydrolase 6 [Abhd6] (inhibitor, inhibition; pIC50 6.1; rat; PMID 30305428)
- αβ-Hydrolase 6 [Abhd6] (inhibitor, inhibition; pIC50 5.5; mouse; PMID 30305428)
- monoacylglycerol lipase [Mgll] (inhibitor, inhibition; pIC50 8.5; rat; PMID 30305428)
- monoacylglycerol lipase [Mgll] (inhibitor, inhibition; pIC50 7.8; mouse; PMID 30305428)
- monoacylglycerol lipase [MGLL] (inhibitor, inhibition; pIC50 7.7; human; PMID 30305428)

Ligand: ABD-1970